# DHRSX
Organism: Homo sapiens
Identifier: Q8N5I4
Protein name: Polyprenol dehydrogenase

Regulation collected from pathway and interaction resources:
- AR (Androgen receptor) regulates transcription of DHRSX [HTRIdb; PMID 20610535]

Intercellular roles and location: ecm, intracellular, secreted